Aurkc (aurora kinase C)
Mus musculus, PhosphoSitePlus regulatory sites

Protein type: EC 2.7.11.1; KINASE; Kinase, protein; Protein kinase, Other; Protein kinase, Ser/Thr (non-receptor)
UniProt: O88445

Modified sites with a known effect (2):
- T171 phosphorylation: TPSLRRKtMCGTLDY | domain Pkinase | function: enzymatic activity, inhibited; enzymatic activity, induced | process: cell cycle regulation | note: oocyte meiosis | PMID 11879579; 20484572; 24586209
- T175 phosphorylation: RRKTMCGtLDYLPPE | domain Pkinase | function: enzymatic activity, inhibited | note: complex effects on enzymatic activity: mutation of T171 or T175 to alanine increases kinase activity, while double mutant is inactive. | PMID 11879579
